Relations of Homo sapiens MIR6806 in Comparative Toxicogenomics Database, through Pathway Commons

MIR6806 is affected by bisphenol A [PMID 36828454]; zearalenone [PMID 36828454].